Organism: Mycobacterium bovis (strain ATCC BAA-935 / AF2122/97)

Sub-pathway: L-leucine from 3-methyl-2-oxobutanoate
Step 1 of 4: 2-isopropylmalate synthase, gene leuA (BQ2027_MB3737), UniProt Q7TVV6, EC 2.3.3.13
  3-methyl-2-oxobutanoate + acetyl-CoA + H2O = (2S)-2-isopropylmalate + CoA + H(+) [RHEA:21524]
  Cofactors: Mg(2+)
  Location: Cytoplasm
  Function: Catalyzes the condensation of the acetyl group of acetyl-CoA with 3-methyl-2-oxobutanoate (2-ketoisovalerate) to form 3-carboxy-3-hydroxy-4-methylpentanoate (2-isopropylmalate).
  Evidence for the pathway: by sequence model
Step 2 of 4: 3-isopropylmalate dehydratase large subunit, gene leuC (BQ2027_MB3012C), UniProt Q7TXH6, EC 4.2.1.33
  (2R,3S)-3-isopropylmalate = (2S)-2-isopropylmalate [RHEA:32287]
  Cofactors: [4Fe-4S] cluster
  Function: Catalyzes the isomerization between 2-isopropylmalate and 3-isopropylmalate, via the formation of 2-isopropylmaleate.
  Evidence for the pathway: by sequence model
Step 2 of 4: 3-isopropylmalate dehydratase small subunit, gene leuD (BQ2027_MB3011C), UniProt P65278, EC 4.2.1.33
  (2R,3S)-3-isopropylmalate = (2S)-2-isopropylmalate [RHEA:32287]
Step 3 of 4: 3-isopropylmalate dehydrogenase, gene leuB (BQ2027_MB3019C), UniProt P94929, EC 1.1.1.85
  (2R,3S)-3-isopropylmalate + NAD(+) = 4-methyl-2-oxopentanoate + CO2 + NADH [RHEA:32271] PMID:9111927
  Cofactors: Mg(2+), Mn(2+)
  Location: Cytoplasm
  Function: Catalyzes the oxidation of 3-carboxy-2-hydroxy-4-methylpentanoate (3-isopropylmalate) to 3-carboxy-4-methyl-2-oxopentanoate. The product decarboxylates to 4-methyl-2 oxopentanoate.
  Evidence for the pathway: by sequence model

Pathway: L-leucine biosynthesis (amino-acid biosynthesis) in Mycobacterium bovis (strain ATCC BAA-935 / AF2122/97).
